CoA Catabolism in Mus musculus
Subsystem of iMM1415, a genome-scale metabolic model of Mus musculus. It holds 4 reactions and 4 genes.

1. Pyrophasphatase (dephospho-CoA), EC 3.6.1.9
   Dephospho-CoA + H2O -> AMP C10H12N5O7P + 2 H+ + Pantetheine 4'-phosphate  (cytosol)

2. Phosphatase (pan4p), EC 3.1.3.-
   H2O + Pantetheine 4'-phosphate -> Phosphate + Pantetheine  (cytosol)

3. Hydrolase Class   RXN R02973, EC 3.5.1.92
   H2O + Pantetheine -> Cysteamine C2H8NS + (R)-Pantothenate  (cytosol)
   Genes: (Vnn1 and Vnn3 and 55350) or (Vnn1 and Vnn3 and 55350) or (Vnn1 and Vnn3 and 55350) or (Vnn1 and 55350 and Vnn3) or (Vnn3 and Vnn1 and 55350) or (Vnn1 and 55350 and Vnn3)

4. Lysosomal acid phosphorylase (CoA)
   Coenzyme A + H2O -> Dephospho-CoA + Phosphate  (lysosome)
   Genes: Acp2